Spi1 (Spi-1 proto-oncogene)
Mus musculus, PhosphoSitePlus regulatory sites

Protein type: DNA-binding; Oncoprotein; Transcription factor
UniProt: P17433

Modified sites with a known effect (5):
- S41 phosphorylation: DYYSFVGsDGESHSD | process: RNA splicing, altered; transcription, altered | PMID 20190819
- S132 phosphorylation: LSPAHQQsSDEEEGE | function: molecular association, regulation | protein binding: IRF8 (induced); PU.1 (induced); IRF2 (induced) | note: Interaction of PU.1, IRF-2, and IRF-8 requires phosphorylated residues on each protein. | PMID 17200120
- S133 phosphorylation: SPAHQQSsDEEEGER | function: molecular association, regulation | protein binding: IRF8 (induced); PU.1 (induced); IRF2 (induced) | note: Interaction of PU.1, IRF-2, and IRF-8 requires phosphorylated residues on each protein. | PMID 17200120
- S142 phosphorylation: EEEGERQsPPLEVSD | function: activity, induced | process: transcription, induced | PMID 12612065
- S148 phosphorylation: QSPPLEVsDGEADGL | function: activity, induced; molecular association, regulation | process: RNA splicing, altered; transcription, induced; transcription, altered | protein binding: IRF4 (induced); IRF8 (induced); PIP (induced); PU.1 (induced); IRF8 (effect not reported); IRF2 (induced) | other binding: DNA (induced) | PMID 14966110; 17200120; 20190819; 7797077; 8456286
